ALK: innate immunity interactions
Curated in InnateDB. Organism: Homo sapiens.

MYLK physically associates with ALK (physical association). coimmunoprecipitation, T cell, anaplastic large cell lymphoma cell, PMID 14968112